# NDR family
Class: enzyme

Members:
large tumor suppressor kinase 1: LATS1 (large tumor suppressor kinase 1)
large tumor suppressor kinase 2: LATS2 (large tumor suppressor kinase 2)
Serine/threonine kinase 38: STK38 (serine/threonine kinase 38)
Serine/threonine kinase 38 like: STK38L (serine/threonine kinase 38 like)